# Esuberaprost (USAN/INN)
KEGG drug D10628

[Properties]
- Formula: C24H30O5
- Exact mass: 398.2093
- Mol weight: 398.49

[Efficacy]
- Antihypertensive, Prostaglandin I2 receptor agonist

[Targets]
- PTGIR

[Pathways of the targets]
- Neuroactive ligand-receptor interaction (hsa04080)
- Vascular smooth muscle contraction (hsa04270)

[Classification]
- Target-based classification of drugs > G Protein-coupled receptors > Rhodopsin family > Prostacyclin > PTGIR

[Comment]
- Prostacycline derivative
- Treatment of pulmonary arterial hypertension
- Chemical structure group: DG01839

[Cross-references]
- CAS: 94132-88-4
- PubChem: 254741589
